Organism: Homo sapiens

Subunits
REST corepressor 1 (RCOR1, UniProt Q9UKL0). Essential component of the BHC complex, a corepressor complex that represses transcription of neuron-specific genes in non-neuronal cells. The BHC complex is recruited at RE1/NRSE sites by REST and acts by deacetylating and demethylating specific sites on histones, thereby acting as a chromatin modifier. In the BHC complex, it serves as a molecular beacon for the recruitment of molecular machinery, including MeCP2 and SUV39H1, that imposes silencing across a chromosomal interval. Plays a central role in demethylation of Lys-4 of histone H3 by promoting demethylase activity of KDM1A on core histones and nucleosomal substrates. It also protects KDM1A from the proteasome. Component of a RCOR/GFI/KDM1A/HDAC complex that suppresses, via histone deacetylase (HDAC) recruitment, a number of genes implicated in multilineage blood cell development and controls hematopoietic differentiation.
RE1-silencing transcription factor (REST, UniProt Q13127). Transcriptional repressor which binds neuron-restrictive silencer element (NRSE) and represses neuronal gene transcription in non-neuronal cells. Restricts the expression of neuronal genes by associating with two distinct corepressors, mSin3 and CoREST, which in turn recruit histone deacetylase to the promoters of REST-regulated genes. Mediates repression by recruiting the BHC complex at RE1/NRSE sites which acts by deacetylating and demethylating specific sites on histones, thereby acting as a chromatin modifier. Transcriptional repression by REST-CDYL via the recruitment of histone methyltransferase EHMT2 may be important in transformation suppression.
Paired amphipathic helix protein Sin3a (SIN3A, UniProt Q96ST3). Acts as a transcriptional repressor. Corepressor for REST. Interacts with MXI1 to repress MYC responsive genes and antagonize MYC oncogenic activities. Also interacts with MXD1-MAX heterodimers to repress transcription by tethering SIN3A to DNA. Acts cooperatively with OGT to repress transcription in parallel with histone deacetylation. Involved in he control of the circadian rhythms. Required for the transcriptional repression of circadian target genes, such as PER1, mediated by the large PER complex through histone deacetylation.

Enzyme or complex: REST-CoREST-mSIN3A complex